# PPP1R2
Organism: Homo sapiens
Identifier: P41236
Protein name: Protein phosphatase inhibitor 2

Regulation collected from pathway and interaction resources:
- CSNK2A1 (Casein kinase II subunit alpha) activates PPP1R2 [HPRD, HPRD-phos, Kinexus, PhosphoPoint, PhosphoSite, SIGNOR, iPTMnet, phosphoELM; PMID 17287340, 18088087, 18212344, 18491316, 18669648, 18767875, 19415658, 19651622, 20068231, 20166139, 8288648, 12697755, 15302935, 17081983, 9405437]
- CSNK2A2 (Casein kinase II subunit alpha') activates PPP1R2 [HPRD, HPRD-phos, PhosphoPoint, PhosphoSite, SIGNOR, iPTMnet, phosphoELM; PMID 17287340, 18088087, 18212344, 18491316, 18669648, 18767875, 19415658, 19651622, 20068231, 20166139, 8288648, 15302935, 17081983]
- GSK3B (Glycogen synthase kinase-3 beta) activates PPP1R2 [BEL-Large-Corpus, HINT, HPRD, HPRD-phos, PhosphoNetworks, PhosphoPoint, PhosphoSite, SIGNOR, iPTMnet, phosphoELM; PMID 12761178, 29568061, 11320080, 15302935, 12697755, 18062707, 22982244, 23506001, 9405437, 15212693]
- DAB2 (Disabled homolog 2) inhibits PPP1R2 [ACSN, SPIKE; PMID 15518237, 17318175, 19561074, 19581931, 20460648, 21304492, 21498506]
- CDK5 (Cyclin-dependent kinase 5) acts on PPP1R2 [HPRD, HPRD-phos, PhosphoNetworks, PhosphoPoint, PhosphoSite, SIGNOR, iPTMnet, phosphoELM; PMID 11320080, 12761178, 15302935]
- MARK3 (MAP/microtubule affinity-regulating kinase 3) acts on PPP1R2 [PhosphoSite, iPTMnet; PMID 25028520, 26590424]
- ATM (Serine-protein kinase ATM) inhibits PPP1R2 [Kinexus, PhosphoSite, SIGNOR, dbPTM, iPTMnet; PMID 18250156]
- LMTK2 (Serine/threonine-protein kinase LMTK2) acts on PPP1R2 [HPRD, IntAct, Lit-BM-17, PhosphoPoint, SPIKE; PMID 12393858]
- NEK2 (Serine/threonine-protein kinase Nek2) acts on PPP1R2 [HPRD, PhosphoPoint; PMID 12221103]
- Signalling regulators without a cited paper, each acts on PPP1R2: CDK14 [PhosphoSite, iPTMnet]
- AR (Androgen receptor) regulates transcription of PPP1R2 [HTRIdb; PMID 20610535]
- FOXP3 (Forkhead box protein P3) regulates transcription of PPP1R2 [HTRIdb; PMID 20554955]
- Phosphorylation at Ser44 by ATM [KEA, PhosphoSite, SIGNOR, dbPTM; PMID 18250156]
- Phosphorylation at Ser72 by MARK3 [PhosphoSite]
- Phosphorylation at Thr73 by GSK3B [BEL-Large-Corpus, HPRD, KEA, PhosphoNetworks, PhosphoSite, SIGNOR, phosphoELM; PMID 11320080, 12761178, 15302935, 15212693]; CDK5 [HPRD, KEA, PhosphoNetworks, PhosphoSite, SIGNOR, phosphoELM; PMID 11320080, 12761178, 15302935]
- Phosphorylation at Ser87 by CSNK2A2 [HPRD, KEA, PhosphoSite, SIGNOR, phosphoELM; PMID 18491316, 18669648, 8288648, 15302935]; CSNK2A1 [HPRD, KEA, PhosphoSite, SIGNOR, phosphoELM; PMID 18491316, 18669648, 8288648, 15302935]; CDK14 [PhosphoSite]
- Phosphorylation at Ser121 by CSNK2A1 [HPRD, KEA, PhosphoSite, SIGNOR, phosphoELM; PMID 17287340, 18088087, 18212344, 18491316, 19415658, 19651622, 20068231, 20166139, 8288648, 12697755, 15302935, 17081983, 9405437]; CSNK2A2 [HPRD, KEA, PhosphoSite, SIGNOR, phosphoELM; PMID 17287340, 18088087, 18212344, 18491316, 19415658, 19651622, 20068231, 20166139, 8288648, 15302935, 17081983]
- Phosphorylation at Ser122 by CSNK2A1 [HPRD, KEA, PhosphoSite, SIGNOR, phosphoELM; PMID 17287340, 18088087, 18212344, 18491316, 18767875, 19415658, 19651622, 20068231, 20166139, 8288648, 15302935, 17081983, 9405437]; CSNK2A2 [HPRD, KEA, PhosphoSite, SIGNOR, phosphoELM; PMID 17287340, 18088087, 18212344, 18491316, 18767875, 19415658, 19651622, 20068231, 20166139, 8288648, 15302935, 17081983]
- Binding partners, no direction known: PPP1CB [HINT, IntAct, SPIKE; PMID 17353931, 27880917, 28330616, 17145710]; PPP1CC [BioGRID, DIP, HINT, HPRD, IntAct, Lit-BM-17, SPIKE; PMID 8119416, 12761178, 21382349, 24366813, 26496610, 28330616, 33961781, 10807923, 26186194, 16189514]

Intercellular roles and location: intracellular